Pathway figure: Well-Known and Novel Players in Endothelial Dysfunction: Updates on a Notch(ed) Landscape
Paper: Well-Known and Novel Players in Endothelial Dysfunction: Updates on a Notch(ed) Landscape. Francesca Fortini, et al. Biomedicines. 2021 Aug;9(8):997. PMC8393382, F4
Candidate Homo sapiens genes, from OCR of the figure and alias matching: ICAM1, TG, ANGPTL3, CTNNB1
Candidate Mus musculus genes, from OCR of the figure and alias matching: Tg, Angptl3, Ctnnb1

Caption: Lipid-mediated and possible direct effects of ANGPTL3 inhibitors on endothelial function. Endothelial dysfunction (ED) is characterized by increased apoptosis, expression of intercellular adhesion molecule (ICAM-1), and impairment of nitric oxide (NO) synthesis. ANGPTL3 inhibitors, such as the antibody Evinacumab and antisense oligonucleotide (ASO), reduce circulating low density lipoproteins (LDL) and triglycerides (TG), hence contrasting lipid-mediated ED. In addition, ANGPTL3 inhibitors may directly protect from ED by impeding the binding of ANGPTL3 to endothelial integrin αvβ3, thus inhibiting the Wnt/β-catenin signaling and restoring protective Notch signaling pathway.
